EC 2.6.1.7: kynurenine-oxoglutarate transaminase (BRENDA) (part 1 of 5)
Reaction: L-kynurenine + 2-oxoglutarate = 4-(2-aminophenyl)-2,4-dioxobutanoate + L-glutamate
Class: Transferases > Transferring nitrogenous groups > Transaminases
Synonyms: aminoadipate aminotransferase, aminotransferase, kynurenine, aspartate aminotransferase, Bna3, cysteine conjugate beta-lyase 1, cysteine conjugate beta-lyase 2, glutamic-oxaloacetic transaminase 2, glutamine transaminase K, KAT, KAT I, KAT II, KAT III, KAT IV, KAT-1, KAT-I, KAT-II, kynurenine 2-oxoglutarate transaminase, kynurenine aminotransferase, kynurenine aminotransferase I, kynurenine aminotransferase II, kynurenine aminotransferase III, kynurenine aminotransferase IV, kynurenine aminotransferase-1, kynurenine aminotransferase-I, kynurenine aminotransferase-IV, kynurenine aminotransferases I, kynurenine aminotransferases II, kynurenine pyruvate aminotransferase, kynurenine transaminase (cyclizing), kynurenine-2-oxoglutarate aminotransferase, L-kynurenine aminotransferase, mitochondrial aspartate aminotransferase, More, PhKAT, phKAT-II, type II kynurenine aminotransferase
BRENDA pathways: (S)-reticuline biosynthesis; glycine metabolism; histidine metabolism; lysine metabolism; phenylalanine metabolism; tryptophan metabolism; tyrosine metabolism
KEGG pathways: Alanine, aspartate and glutamate metabolism; Biosynthesis of secondary metabolites; Cysteine and methionine metabolism; Glycine, serine and threonine metabolism; Glyoxylate and dicarboxylate metabolism; Histidine metabolism; Isoquinoline alkaloid biosynthesis; Lysine biosynthesis; Lysine degradation; Novobiocin biosynthesis; Phenylalanine metabolism; Phenylalanine, tyrosine and tryptophan biosynthesis; Tropane, piperidine and pyridine alkaloid biosynthesis; Tryptophan metabolism; Tyrosine metabolism; Ubiquinone and other terpenoid-quinone biosynthesis
MetaCyc pathways: (S)-reticuline biosynthesis I; 3-(4-hydroxyphenyl)pyruvate biosynthesis; 3-(imidazol-5-yl)lactate salvage; 4-hydroxybenzoate biosynthesis I (eukaryotes); L-histidine degradation IV; L-lysine biosynthesis IV; L-lysine biosynthesis V; L-lysine degradation II (L-pipecolate pathway); L-lysine degradation V; L-lysine degradation XI; L-phenylalanine biosynthesis I; L-phenylalanine degradation II (anaerobic); L-phenylalanine degradation III; L-phenylalanine degradation IV (mammalian, via side chain); L-phenylalanine degradation VI (reductive Stickland reaction); L-tryptophan degradation IV (via indole-3-lactate); L-tryptophan degradation VIII (to tryptophol); L-tryptophan degradation XI (mammalian, via kynurenine); L-tryptophan degradation XIII (reductive Stickland reaction); L-tyrosine biosynthesis I; L-tyrosine degradation I; L-tyrosine degradation II; L-tyrosine degradation III; L-tyrosine degradation IV (to 4-methylphenol); L-tyrosine degradation V (reductive Stickland reaction); atromentin biosynthesis; glycine biosynthesis III; indole-3-acetate biosynthesis II; indole-3-acetate biosynthesis VI (bacteria); photorespiration I; photorespiration II; photorespiration III; rosmarinic acid biosynthesis I

Alberati-Giani, D.; Malherbe, P.; Köhler, C.; Lang, G.; Kiefer, V.; Lahm, H.W.; Cesura, A.M. Cloning and characterization of a soluble kynurenine aminotransferase from rat brain: identity with kidney cysteine conjugate beta-lyase (1995), J. Neurochem., 64, 1448-1455.
Organisms: Rattus norvegicus
Protein: identical to kidney soluble cysteine conjugate beta-lyase also referred to as glutamine transaminase K, K stands for kidney
Substrates and products: L-kynurenine + 2-oxoglutarate -> kynurenic acid + L-glutamate + H2O (soluble kidney/brain kynurenine aminotransferase has both amino transferase and cysteine conjugate beta-lyase, i.e., glutamine transaminase K activities); L-kynurenine + pyruvate -> kynurenic acid + L-alanine + H2O (100fold higher maximal velocity than with 2-oxoglutarate)
KM: 0.083 mM for L-kynurenine (pH 8.0, 37°C, recombinant enzyme, cosubstrate 2-oxoglutarate); 1.2 mM for L-kynurenine (pH 8.0, 37°C, recombinant enzyme, cosubstrate pyruvate); 1.7 mM for L-kynurenine (pH 8.0, 37°C, cosubstrate pyruvate)
Specific activity: 0.36 µmol/min/mg
Localisation: cytosol; soluble
Source tissue: brain; kidney
Subunits: dimer (2 * 47000, SDS-PAGE)
Molecular weight: 47000 Da (2 * 47000, SDS-PAGE); 90000-100000 Da (gel filtration)
Cloning: transient expression in HEK-293 cells
Purification: DEAE-Sepharose, phenyl-Sepharose, Superose 12, Mono Q
Names used: KAT; identical to kidney soluble cysteine conjugate beta-lyase, EC 2.6.1.64, also referred to as glutamine transaminase K, EC 2.6.1.15, K stands for kidney

Cesura, A.M.; Alberati-Giani, D.; Buchli, R.; Broger, C.; Kohler, C.; Vilbois, F.; Lahm, H.W.; Heitz, M.P.; Malherbe, P. Molecular characterization of kynurenine pathway enzymes: 3-Hydroxyanthranilic-acid dioxygenase and kynurenine aminotransferase (1996), Adv. Exp. Med. Biol., 398, 477-483.
Organisms: Rattus norvegicus
Localisation: mitochondrial matrix; mitochondrion

Mason, M. Kynurenine transaminase of rat kidney: a study of coenzyme dissociation (1957), J. Biol. Chem., 227, 61-68.
Organisms: Rattus norvegicus
Substrates and products: L-kynurenine + 2-oxoglutarate -> kynurenic acid + L-glutamate + H2O; L-kynurenine + 2-oxoisohexanoate -> kynurenic acid + 2-aminoisohexanoate + H2O (less effective than 2-oxoglutarate); L-kynurenine + oxaloacetate -> kynurenic acid + L-aspartate + H2O; L-kynurenine + pyruvate -> kynurenic acid + L-alanine + H2O (less effective than 2-oxoglutarate)
Cofactors: pyridoxal 5'-phosphate
Thermal stability: 37 °C (phosphate buffer, pH 6.3, inactivation within a few min, pyridoxal phosphate restores activity, only slow inactivation at pH 7.4, 2-oxoglutarate protects)
Stability: alcohol fractionation inactivates; ammonium sulfate fractionation inactivates; dialysis against phosphate buffer inactivates, 2-oxoglutarate protects to some extent; freeze-thawing inactivates; slightly acidic buffer solutions inactivate, pyridoxal phosphate or pyridoxamine phosphate restores activity, 2-oxoglutarate protects
Purification: partial purification of kynurenine apotransaminase

Jakoby, W.B.; Bonner, D.M. Kynurenine transaminase from Neurospora (1956), J. Biol. Chem., 221, 689-695.
Organisms: Neurospora crassa
Substrates and products: L-3-hydroxykynurenine + 2-oxoglutarate -> xanthurenic acid + L-glutamate; L-kynurenine + 2-oxobutyrate -> kynurenic acid + 2-aminobutanoate + H2O (less effective than 2-oxoglutarate); L-kynurenine + 2-oxoglutarate -> kynurenic acid + L-glutamate + H2O (no activity with D-kynureinine); L-kynurenine + 2-oxoisopentanoate -> kynurenic acid + 2-aminoisopentanoate + H2O (poor substrate); L-kynurenine + 2-oxopentanoate -> kynurenic acid + L-norvaline + H2O (less effective than 2-oxoglutarate); L-kynurenine + 3-indole-2-oxopropanoate -> kynurenic acid + L-tryptophan + H2O; L-kynurenine + 3-methyl-2-oxopentanoate -> kynurenic acid + L-isoleucine + H2O (poor substrate); L-kynurenine + 3-phenyl-2-oxopropanoate -> kynurenic acid + L-phenylalanine + H2O; L-kynurenine + pyruvate -> kynurenic acid + L-alanine + H2O
Cofactors: pyridoxamine 5'-phosphate is not a cofactor; pyridoxal 5'-phosphate (Km-value: 0.001 mM)
Inhibitors (-): L-kynurenine (inhibition above 5 mM); pyridoxal 5'-phosphate (at high concentrations)
KM: 0.7 mM for pyruvate (pH 7.5, 37°C, cosubstrate L-kynurenine); 0.7 mM for 2-oxoglutarate (pH 7.5, 37°C, cosubstrate L-kynurenine); 1.5 mM for L-kynurenine (pH 7.5, 37°C)
Specific activity: 1.5 µmol/min/mg (L-kynurenine)
pH optimum: 7.5
pH range: 6.2-9.2 (approx. half-maximal activity at pH 6.2, approx. 60% of maximal activity at pH 9.2)
Temperature optimum: 37 °C (assay at)

Tobes, M.C. Kynurenine-oxoglutarate aminotransferase from rat kidney (1987), Methods Enzymol., 142, 217-224.
Organisms: Rattus norvegicus
Protein: adult albino
Reaction and mechanism: L-kynurenine + 2-oxoglutarate = 4-(2-aminophenyl)-2,4-dioxobutanoate + L-glutamate (transamination of the amino acid to a transient keto acid intermediate which spontaneously undergoes ring closure)
Natural substrates and products: L-kynurenine + 2-oxoglutarate -> kynurenic acid + L-glutamate + H2O (inducible enzyme of tryptophan catabolism)
Substrates and products: 3,5-diiodo-L-tyrosine + 2-oxoglutarate -> 3-(2,5-diiodo-4-hydroxyphenyl)-2-oxopropanoate + L-glutamate (slightly better than L-kynurenine); L-2-aminoheptane-1,7-dioate + 2-oxoglutarate -> 2-oxoheptane-1,7-dioate + L-glutamate (at 39.7% of the activity with 2-aminohexane-1,6-dioate); L-3-hydroxykynurenine + 2-oxoglutarate -> xanthurenic acid + L-glutamate (no activity with D-isomer); L-kynurenine + 2-oxoglutarate -> kynurenic acid + L-glutamate + H2O; L-kynurenine + 2-oxohexanedioate -> kynurenic acid + 2-aminohexanedioate + H2O; L-kynurenine + pyruvate -> kynurenic acid + L-alanine + H2O (less effective than 2-oxoglutarate); L-methionine + 2-oxoglutarate -> 4-methylsulfanyl-2-oxobutanoate + glutamate (12% the rate of L-kynurenine); L-norleucine + 2-oxoglutarate -> 2-oxohexanoate + L-glutamate (at about 30% the rate of L-kynurenine); L-phenylalanine + 2-oxoglutarate -> phenylpyruvate + L-glutamate; L-tryptophan + 2-oxoglutarate -> 3-indole-2-oxopropanoate + L-glutamate (16% the rate of L-kynurenine); L-tyrosine + 2-oxoglutarate -> 3-(4-hydroxyphenyl)-2-oxopropanoate + L-glutamate
Cofactors: pyridoxal 5'-phosphate (Km-value: 0.00085 mM)
Activators (+): 2-mercaptoethanol (activation)
Inhibitors (-): 2-Aminoadipate; 2-oxoadipate; 2-oxoglutarate (substrate inhibition); adipate; Co2+; Dicarboxylic acids (C-2 to C-10); Hg2+; hydroxylamine (complete inhibition); KCN (complete inhibition); L-kynurenine (substrate inhibition above 6 mM); not inhibited by L-3-hydroxykynurenine at higher concentrations; Ni2+; phosphate; Sn2+; sulfate; Sulfate or phosphate esters of steroids; Zn2+
KM: 0.00085 mM for pyridoxal 5'-phosphate (pH 6.5, 37°C); 1 mM for 2-oxoglutarate (pH 6.5, 37°C); 1.4 mM for L-kynurenine (pH 6.5, 37°C); 2 mM for L-3-hydroxykynurenine (pH 6.5, 37°C)
Specific activity: 2.65 µmol/min/mg
Localisation: mitochondrion; soluble
Subunits: dimer (2 * 45500, SDS-PAGE in the presence of 2-mercaptoethanol); dimer (2 * 45000, SDS-PAGE in the absence of 2-mercaptoethanol)
Molecular weight: 45000 Da (2 * 45000, SDS-PAGE in the absence of 2-mercaptoethanol); 45500 Da (2 * 45500, SDS-PAGE in the presence of 2-mercaptoethanol); 85000 Da (gel filtration, sucrose density gradient centrifugation)
pH optimum: pI: 6.56; 6.5 (with L-kynurenine as substrate); 7.5 (with L-alpha-aminoadipate as substrate)
Temperature optimum: 37 °C (assay at)
pH stability: 5 (and below, inactivation even in the presence of pyridoxal phosphate); 6.5-7.5 (most stable)
Thermal stability: 40 °C (and above, 5 min, decreasing activity); 70 °C (5 min, complete inactivation)
Stability: dialysis of the apoenzyme against Tris-HCl or imidazole-HCl buffer inactivates; stable in phosphate buffer supplemented with pyridoxal phosphate
Purification: acid precipitation, ammonium sulfate, DEAE-cellulose, hydroxylapatite

De Antoni, A.; Costa, C.; Allegri, G. Studies on the kynurenine adminotransferase activity in rat liver and kidney (1976), Hoppe-Seyler's Z. Physiol. Chem., 357, 1707-1712.
Organisms: Rattus norvegicus
Substrates and products: L-3-hydroxykynurenine + 2-oxoglutarate -> xanthurenic acid + L-glutamate; L-kynurenine + 2-oxoglutarate -> kynurenic acid + L-glutamate + H2O
Cofactors: pyridoxal 5'-phosphate
Inhibitors (-): L-kynurenine (substrate inhibition above 6 mM)
KM: 2.5 mM for L-3-hydroxykynurenine (pH 7.2, 37°C, kidney mitochondria); 2.5 mM for L-kynurenine (pH 7.2, 37°C, kidney supernatant); 3 mM for L-kynurenine (pH 7.2, 37°C, liver supernatant); 3.4 mM for L-kynurenine (pH 7.2, 37°C, kidney mitochondria); 5 mM for L-kynurenine (pH 7.2, 37°C, liver mitochondria); 5 mM for L-3-hydroxykynurenine (pH 7.2, 37°C, liver supernatant); 5.3 mM for L-3-hydroxykynurenine (pH 7.2, 37°C, kidney supernatant); 6.3 mM for L-3-hydroxykynurenine (pH 7.2, 37°C, liver mitochondria)
Localisation: mitochondrion (80% of liver total activity); mitochondrion (40% of kidney total activity); subcellular distribution; soluble (60% of kidney total activity)
Source tissue: kidney; liver
Temperature optimum: 37 °C (assay at)

Noguchi, T.; Minatogawa, Y.; Okuno, E.; Nakatani, M.; Morimoto, M.; Kido, R. Purification and characterization of kynurenine-2-oxoglutarate aminotransferase from the liver, brain and small intestine of rats (1975), Biochem. J., 151, 399-406.
Organisms: Rattus norvegicus, Rattus norvegicus Donryu
Protein: Donryu; isoenzyme 2 [Rattus norvegicus]; Donryu [Rattus norvegicus Donryu]
Substrates and products: L-kynurenine + 2-oxoglutarate -> kynurenic acid + L-glutamate + H2O (isoenzyme 2, no activity with L-tyrosine, L-phenylalanine, L-tryptophan, 5-hydroxy-L-tryptophan and L-aspartate) [Rattus norvegicus, Rattus norvegicus Donryu]
Cofactors: pyridoxal 5'-phosphate [Rattus norvegicus]
Inhibitors (-): not inhibited by aspartate, tyrosine, phenylalanine [Rattus norvegicus]
Specific activity: 0.13 µmol/min/mg (isoenzyme 2) [Rattus norvegicus]; 7.8 µmol/min/mg [Rattus norvegicus]
Localisation: mitochondrion [Rattus norvegicus]; soluble [Rattus norvegicus]
Molecular weight: 100000 Da (isoenzyme 2, sucrose density gradient centrifugation) [Rattus norvegicus]
pH optimum: 6-6.5 [Rattus norvegicus]
Temperature optimum: 37 °C (assay at) [Rattus norvegicus]
Purification: DEAE-cellulose, heat treatment, hydroxyapatite, CM-Sephadex C-25, Sephadex G-100 [Rattus norvegicus]

Nakatani, M.; Morimoto, M.; Noguchi, T.; Kido, R. Subcellular distribution and properties of kynurenine transaminase in rat liver (1974), Biochem. J., 143, 303-310.
Organisms: Rattus norvegicus, Rattus norvegicus Donryu
Protein: Donryu [Rattus norvegicus, Rattus norvegicus Donryu]
Substrates and products: L-3-hydroxykynurenine + 2-oxoglutarate -> xanthurenic acid + L-glutamate [Rattus norvegicus, Rattus norvegicus Donryu]; L-kynurenine + 2-oxoglutarate -> kynurenic acid + L-glutamate + H2O [Rattus norvegicus, Rattus norvegicus Donryu]; L-kynurenine + pyruvate -> kynurenic acid + L-alanine + H2O [Rattus norvegicus, Rattus norvegicus Donryu]
KM: 1.6 mM for L-kynurenine (pH 6.5, 37°C, enzyme from supernatant) [Rattus norvegicus]; 2.5 mM for L-kynurenine (pH 6.5, 37°C, mitochondrial enzyme) [Rattus norvegicus]
Localisation: lysosome (10% of liver total activity at pH 6.5) [Rattus norvegicus]; mitochondrion [Rattus norvegicus]; subcellular distribution [Rattus norvegicus]; soluble (12% of liver total activity at pH 6.5) [Rattus norvegicus]
pH optimum: 6-6.5 [Rattus norvegicus]
pH range: 6.5-8.8 (maximal activity at pH 6.5, approx. half-maximal activity at pH 8.8) [Rattus norvegicus]
Temperature optimum: 37 °C (assay at) [Rattus norvegicus]

Mason, M. Effects of calcium ions and quinolinic acid on rat kidney mitochondrial kynurenine aminotransferase (1974), Biochem. Biophys. Res. Commun., 60, 64-69.
Organisms: Rattus norvegicus, Rattus norvegicus Sprague-Dawley
Protein: Sprague-Dawley [Rattus norvegicus, Rattus norvegicus Sprague-Dawley]
Substrates and products: L-kynurenine + 2-oxoglutarate -> kynurenic acid + L-glutamate + H2O [Rattus norvegicus, Rattus norvegicus Sprague-Dawley]
Metals and ions: CaCl2 (approx. 4fold increase in activity at pH 6.4) [Rattus norvegicus]; not activated by chloride salts of Mg2+, Mn2+, Na+, K+ or NH4+ [Rattus norvegicus]
Inhibitors (-): EGTA (strong inhibition at pH 6.8 and Ca2+ concentrations below 0.5 mM) [Rattus norvegicus]; not inhibited by EGTA; not inhibited by quinolinate [Rattus norvegicus]; quinolinic acid (strong inhibition at pH 6.8 and Ca2+ concentrations below 0.5 mM) [Rattus norvegicus]
Localisation: mitochondrion [Rattus norvegicus]

Asada, Y.; Sawa, Y.; Tanizawa, K.; Soda, K. Purification and characterization of yeast L-kynurenine aminotransferase with broad substrate specificity (1986), J. Biochem., 99, 1101-1110.
Organisms: Hansenula schneggii
Protein: yeast
Natural substrates and products: L-kynurenine + 2-oxoglutarate -> kynurenic acid + L-glutamate + H2O (initial reaction in quinaldine pathway of kynurenine catabolism); L-kynurenine + 2-oxoglutarate -> kynurenic acid + L-glutamate + H2O (inducible enzyme of tryptophan catabolism)
Substrates and products: L-kynurenine + 2-oxobutyrate -> kynurenic acid + 2-aminobutanoate + H2O (less effective than 2-oxoglutarate); L-kynurenine + 2-oxoglutarate => kynurenic acid + L-glutamate + H2O (broad specificity); L-kynurenine + 2-oxoglutarate => kynurenic acid + L-glutamate + H2O (best substrates); L-kynurenine + 2-oxohexanoate -> kynurenic acid + L-norleucine + H2O; L-kynurenine + 2-oxoisohexanoate -> kynurenic acid + 2-aminoisohexanoate + H2O; L-kynurenine + 2-oxopentanoate -> kynurenic acid + L-norvaline + H2O (less effective than 2-oxoglutarate); L-kynurenine + 3-phenyl-2-oxopropanoate -> kynurenic acid + L-phenylalanine + H2O; L-kynurenine + 4-methylsulfanyl-2-oxobutyrate -> kynurenic acid + L-methionine + H2O; L-leucine + 2-oxoglutarate -> 4-methyl-2-oxopentanoate + L-glutamate
Cofactors: pyridoxal 5'-phosphate (Km-value: 0.0013 mM); pyridoxal 5'-phosphate (required for activity, 2 mol per mol holoenzyme)
Activators (+): pyridoxamine 5'-phosphate (activation)
Inhibitors (-): 3-Methyl-2-benzothiazolone hydrazone hydrochloride (0.1 mM, complete inhibition, reversible by pyridoxal phosphate); 4-chloromercuribenzoate (1 mM, 78% inhibition); adipate (10 mM, 39% inhibition); Dicarboxylic acids; Hg2+ (0.1 mM, 89% inhibition); hydroxylamine (0.1 mM, complete inhibition after 30 min); iodoacetate (1 mM, 64% inhibition); L-Cycloserine (0.1 mM, 88% inhibition, reversible by pyridoxal phosphate); L-Penicillamine (0.1 mM, 62% inhibition, reversible by pyridoxal phosphate); not inhibited by EDTA, 2,2'-dipyridyl; N-ethylmaleimide; phenylhydrazine (0.1 mM, 81% inhibition, reversible by pyridoxal phosphate); pimelate (10 mM, 53% inhibition)
Ki: 9.5 mM for pimelate; 13 mM for adipate
KM: 0.0013 mM for pyridoxal 5'-phosphate (pH 8.0, 37°C); 0.0032 mM for pyridoxamine 5'-phosphate (pH 8.0, 37°C); 1 mM for 2-oxoisocaproate (pH 8.0, 37°C, cosubstrate L-kynurenine); 1.1 mM for 2-oxoglutarate (pH 8.0, 37°C, cosubstrate L-kynurenine); 1.2 mM for beta-phenylpyruvate (pH 8.0, 37°C, cosubstrate L-kynurenine); 1.9 mM for 3-(2-aminobenzoyl)-L-alanine (pH 8.0, 37°C); 2.6 mM for L-tryptophan (pH 8.0, 37°C, cosubstrate 2-oxoglutarate); 5 mM for L-methionine (pH 8.0, 37°C, cosubstrate 2-oxoglutarate); 5 mM for L-leucine (pH 8.0, 37°C, cosubstrate 2-oxoglutarate)
Specific activity: 16.9 µmol/min/mg
Subunits: dimer (2 * 52000, SDS-PAGE)
Molecular weight: amino acid composition; 52000 Da (2 * 52000, SDS-PAGE); 98000 Da (sedimentation equilibrium); 106000 Da (gel filtration)
pH optimum: pI: 4.95; 8
Temperature optimum: 60 °C
Temperature range: 20-60 °C (linear increase of activity)
Thermal stability: 50 °C (and below, 5 min stable between pH 6.0 and pH 10.0); 65 °C (above, rapid inactivation)
Stability: repeated freeze-thawing inactivates enzyme irriversible in dilute solution, below 0.1 mg/ml
Storage: -20°C, at protein concentrations above 0.6 mg/ml, 0.02 mM pyridoxal phosphate, 0.01% mercaptoethanol, several weeks, no loss of activity; 4°C, crystalline enzyme as suspension in 70% saturated ammonium sulfate, pH 7.2, more than 6 months
Purification: polyethyleneimine, DEAE-cellulose, Bio-Gel P-300, hydroxyapatite, crystallization

Tanizawa, K.; Asada, Y.; Soda, K. L-Kynurenine transaminase from Hansenula schneggii (1985), Methods Enzymol., 113, 90-95.
Organisms: Cutaneotrichosporon cutaneum, Diutina rugosa, Naganishia albida, Saccharomyces fragilis, Schwanniomyces occidentalis, Torulaspora globosa, Debaryomyces hansenii, Hansenula schneggii, Schwanniomyces polymorphus, Kluyveromyces marxianus, Saccharomyces cerevisiae
Protein: low activity [Cutaneotrichosporon cutaneum, Diutina rugosa, Naganishia albida, Saccharomyces fragilis, Schwanniomyces occidentalis, Torulaspora globosa]; yeast [Debaryomyces hansenii, Hansenula schneggii, Schwanniomyces polymorphus]
Substrates and products: L-2-aminohexane-1,6-dioate + 2-oxoglutarate -> 2-oxohexane-1,6-dioate + L-glutamate (at about 60% the rate of L-kynurenine) [Hansenula schneggii]; L-3-hydroxykynurenine + 2-oxoglutarate -> xanthurenic acid + L-glutamate (at about 45% the rate of L-kynurenine) [Hansenula schneggii]; L-kynurenine + 2-oxoglutarate -> kynurenic acid + L-glutamate + H2O [Saccharomyces fragilis, Cutaneotrichosporon cutaneum, Schwanniomyces occidentalis, Diutina rugosa, Naganishia albida, Torulaspora globosa]; L-kynurenine + 2-oxoglutarate -> kynurenic acid + L-glutamate + H2O (product: via o-aminobenzoylpyruvic acid which is immediately converted to the intramolecularly dehydrated and cyclized form kynurenic acid) [Saccharomyces cerevisiae, Kluyveromyces marxianus, Debaryomyces hansenii, Schwanniomyces polymorphus]; L-kynurenine + 2-oxoglutarate -> kynurenic acid + L-glutamate + H2O (best substrates; product: via o-aminobenzoylpyruvic acid which is immediately converted to the intramolecularly dehydrated and cyclized form kynurenic acid) [Hansenula schneggii]; L-kynurenine + 2-oxohexanedioate -> kynurenic acid + 2-aminohexanedioate + H2O [Hansenula schneggii]; L-kynurenine + 2-oxoisohexanoate -> kynurenic acid + 2-aminoisohexanoate + H2O [Hansenula schneggii]; L-kynurenine + 3-indole-2-oxopropanoate -> kynurenic acid + L-tryptophan + H2O [Hansenula schneggii]; L-kynurenine + 3-phenyl-2-oxopropanoate -> kynurenic acid + L-phenylalanine + H2O [Hansenula schneggii]; L-kynurenine + 4-methylsulfanyl-2-oxobutyrate -> kynurenic acid + L-methionine + H2O [Hansenula schneggii]; L-leucine + 2-oxoglutarate -> 4-methyl-2-oxopentanoate + L-glutamate (at about 85% the rate of L-kynurenine) [Hansenula schneggii]; L-methionine + 2-oxoglutarate -> 4-methylsulfanyl-2-oxobutanoate + glutamate (at about 36% the rate of L-kynurenine) [Hansenula schneggii]; L-tryptophan + 2-oxoglutarate -> 3-indole-2-oxopropanoate + L-glutamate (at about 60% the rate of L-kynurenine) [Hansenula schneggii]
Cofactors: pyridoxal 5'-phosphate [Hansenula schneggii]
Inhibitors (-): 4-chloromercuribenzoate [Hansenula schneggii]; Dicarboxylic acids [Hansenula schneggii]; Hg2+ [Hansenula schneggii]; iodoacetate [Hansenula schneggii]; not inhibited by EDTA, 2,2'-dipyridyl [Hansenula schneggii]; N-ethylmaleimide [Hansenula schneggii]
KM: 1 mM for 2-oxoisocaproate [Hansenula schneggii]; 1.1 mM for 2-oxoglutarate [Hansenula schneggii]; 1.2 mM for beta-phenylpyruvate [Hansenula schneggii]; 2.6 mM for L-tryptophan [Hansenula schneggii]; 5 mM for L-methionine [Hansenula schneggii]; 5 mM for L-leucine [Hansenula schneggii]
Specific activity: 16.9 µmol/min/mg [Hansenula schneggii]
Molecular weight: 98000 Da (sedimentation equilibrium) [Hansenula schneggii]; 102000 Da (native PAGE) [Hansenula schneggii]; 106000 Da (gel filtration) [Hansenula schneggii]
Temperature optimum: 37 °C (assay at) [Hansenula schneggii]
Thermal stability: 50 °C (and below, 5 min stable between pH 6.0 and pH 10.0) [Hansenula schneggii]
Storage: -20°C, at protein concentrations above 0.6 mg/ml, 0.02 mM pyridoxal phosphate, 0.01% mercaptoethanol, several weeks, no loss of activity [Hansenula schneggii]; 4°C, crystalline enzyme as suspension in 70% saturated ammonium sulfate, pH 7.2, more than 6 months [Hansenula schneggii]

Asada, Y.; Tanizawa, K.; Yonaha, K.; Soda, K. Deamination and gamma-addition reactions of vinylglycine catalyzed by yeast kynurenine aminotransferase, and suicidal inactivation of the enzyme during its processing (1988), Agric. Biol. Chem., 52, 2873-2878.
Organisms: Hansenula schneggii
Protein: yeast
Reaction and mechanism: L-kynurenine + 2-oxoglutarate = 4-(2-aminophenyl)-2,4-dioxobutanoate + L-glutamate (mechanism)
Substrates and products: L-kynurenine + 2-oxoglutarate -> kynurenic acid + L-glutamate + H2O; L-vinylglycine -> 2-oxobutyrate + NH3 (deamination at 1% the rate of kynurenine, suicide substrate); L-vinylglycine + 1-propanethiol -> S-n-propylhomocysteine (gamma-addition reaction in the presence of alkanethiols); L-vinylglycine + 2-oxobutyrate -> 2-aminobutyrate + 2-oxo-3-butenoate; L-vinylglycine + ethanethiol -> ethionine (gamma-addition reaction in the presence of alkanethiols; product: i.e. S-ethylhomocysteine); L-vinylglycine + methanethiol -> methionine (gamma-addition reaction in the presence of alkanethiols)
KM: 2.7 mM for L-Vinylglycine (pH 8.0. 25°C)
Specific activity: 0.17 µmol/min/mg

Miller, I.L.; Tsuchida, M.; Adelberg, E.A. The transamination of kynurenine (1953), J. Biol. Chem., 203, 205-211.
Organisms: Pseudomonas fluorescens
Substrates and products: L-kynurenine + 2-oxoglutarate -> kynurenic acid + L-glutamate + H2O

Real, M.D.; Ferre, J. analysis of kynurenine transaminase activity in Drosophila by high performance liquid chromatography (1991), Insect Biochem., 21, 647-652.
Organisms: Drosophila sordidula
Substrates and products: L-3-hydroxykynurenine + 2-oxoglutarate -> xanthurenic acid + L-glutamate; L-kynurenine + 2-oxoglutarate -> kynurenic acid + L-glutamate + H2O
Cofactors: pyridoxal 5'-phosphate
pH optimum: 8
Temperature optimum: 47 °C

Kido, R.; Noguchi, T. Subcellular distribution and properties of rat liver kynurenine transaminase (1975), Acta Vitaminol. Enzymol., 29, 307-309.
Organisms: Rattus norvegicus
Substrates and products: L-kynurenine + 2-oxoglutarate -> kynurenic acid + L-glutamate + H2O
pH optimum: 6-6.5

Yonaha, K.; Moriguchi, M.; Hirasawa, T.; Yamamoto, T.; Soda, K. Occurence of kynurenine aminotransferase in extracts of yeasts (1975), Bull. Inst. Chem. Res., 53, 315-318.
Organisms: Hansenula schneggii
Protein: yeast
Substrates and products: L-kynurenine + 2-oxoglutarate -> kynurenic acid + L-glutamate + H2O; L-leucine + 2-oxoglutarate -> 4-methyl-2-oxopentanoate + L-glutamate
Cofactors: pyridoxal 5'-phosphate
KM: 2.2 mM for L-kynurenine; 5 mM for L-methionine; 5 mM for L-leucine

Hartline, R.A. Kynurenine aminotransferase from kidney supernatant (1985), Methods Enzymol., 113, 664-672.
Organisms: Rattus norvegicus
Protein: male; adult albino
Substrates and products: L-kynurenine + 2-oxoglutarate -> kynurenic acid + L-glutamate + H2O (broad specificity)
Specific activity: 2.65 µmol/min/mg
Localisation: mitochondrion; soluble
Source tissue: kidney; liver
Subunits: dimer (2 * 45000, SDS-PAGE in the absence of 2-mercaptoethanol)
Molecular weight: 45000 Da (2 * 45000, SDS-PAGE in the absence of 2-mercaptoethanol); 85000 Da
pH optimum: pI: 6.56
Temperature optimum: 37 °C (assay at)

Mawal, M.R.; Mukhopadhyay, A.; Deshmukh, D.R. Purification and properties of kynurenine aminotransferase from rat kidney (1991), Biochem. J., 279, 595-599.
Organisms: Rattus norvegicus
Substrates and products: L-3-hydroxykynurenine + 2-oxoglutarate -> xanthurenic acid + L-glutamate; L-histidine + 2-oxoglutarate -> 3-(1H-imidazol-4-yl)-2-oxopropanoate + L-glutamate; L-kynurenine + 2-oxoglutarate -> kynurenic acid + L-glutamate + H2O (best substrates); L-kynurenine + pyruvate -> kynurenic acid + L-alanine + H2O (less effective than 2-oxoglutarate); L-tryptophan + 2-oxoglutarate -> 3-indole-2-oxopropanoate + L-glutamate (poor substrate); L-tyrosine + 2-oxoglutarate -> 3-(4-hydroxyphenyl)-2-oxopropanoate + L-glutamate
Inhibitors (-): adipate; azelaic acid; Decanoic acid; Diethylglutaric acid; dimethylglutaric acid; not inhibited by 2-aminoadipate; not inhibited by oxaloacetic acid, 3-methylglutaric acid; pimelate
KM: 0.02 mM for 2-oxoglutarate (cosubstrate L-kynurenine); 4 mM for L-kynurenine
Specific activity: 4.22 µmol/min/mg
Localisation: soluble
Source tissue: kidney
Subunits: dimer (2 * 44000, SDS-PAGE)
Molecular weight: amino acid composition; 44000 Da (2 * 44000, SDS-PAGE); 91000 Da (gel filtration)
pH optimum: pI: 5.9
Temperature optimum: 37 °C (assay at)
Names used: not identical with EC 2.6.1.39

Mawal, M.R.; Deshmukh, D.R. alpha-Aminoadipate and kynurenine aminotransferase activities from rat kidney. Evidence for separate identity (1991), J. Biol. Chem., 266, 2573-2575.
Organisms: Rattus norvegicus
Substrates and products: L-kynurenine + 2-oxoglutarate -> kynurenic acid + L-glutamate + H2O
Inhibitors (-): not inhibited by antibodies against 2-aminoadipate transaminase
Specific activity: 3.5 µmol/min/mg
Source tissue: kidney
Temperature optimum: 37 °C (assay at)
pH stability: 4.5 (75 min, inactivation, t1/2: 30 min)
Names used: not identical with EC 2.6.1.39

Takeuchi, F.; Otsuka, H.; Shibata, Y. Purification, characterization and identification of rat liver mitochondrial kynurenine aminotransferase with alpha-aminoadipate aminotransferase (1983), Biochim. Biophys. Acta, 743, 323-330.
Organisms: Rattus norvegicus, Rattus norvegicus Wistar
Protein: male Wistar [Rattus norvegicus]
Substrates and products: L-3-hydroxykynurenine + 2-oxoglutarate => xanthurenic acid + L-glutamate [Rattus norvegicus]; L-kynurenine + 2-oxoglutarate => kynurenic acid + L-glutamate + H2O (best substrates) [Rattus norvegicus, Rattus norvegicus Wistar]; L-kynurenine + 2-oxohexanedioate -> kynurenic acid + 2-aminohexanedioate + H2O [Rattus norvegicus, Rattus norvegicus Wistar]; L-kynurenine + glyoxylate -> kynurenic acid + glycine + H2O (poor substrate) [Rattus norvegicus, Rattus norvegicus Wistar]; L-kynurenine + oxaloacetate -> kynurenic acid + L-aspartate + H2O (less effective than 2-oxoglutarate) [Rattus norvegicus, Rattus norvegicus Wistar]; L-kynurenine + pyruvate -> kynurenic acid + L-alanine + H2O (less effective than 2-oxoglutarate) [Rattus norvegicus, Rattus norvegicus Wistar]
Cofactors: pyridoxal 5'-phosphate [Rattus norvegicus]
Inhibitors (-): 2-Aminoadipate [Rattus norvegicus]; 2-oxoadipate [Rattus norvegicus]; 2-oxoglutarate (substrate inhibition) [Rattus norvegicus]; 4-chloromercuribenzoate [Rattus norvegicus]; adipate (strong inhibition) [Rattus norvegicus]; anthranilate (weak inhibition) [Rattus norvegicus]; Co2+ [Rattus norvegicus]; Cu2+ [Rattus norvegicus]; Fe3+ [Rattus norvegicus]; glutamate (weak inhibition) [Rattus norvegicus]; Hg2+ (strong inhibition) [Rattus norvegicus]; Kynurenate (weak inhibition) [Rattus norvegicus]; L-kynurenine (substrate inhibition above 6 mM) [Rattus norvegicus]; not inhibited by glycerol, DTT, up to 10%, tryptophan, 3-hydroxyanthranilate, picolinate, NAD+, NADH, NADP+, NADPH, serotonin, tryptamine, 5-hydroxytryptophan, indole-3-acetate, organic acids of tricarboxylic acid cycle, glyoxylate, pyruvate, glutamine, Mg2+, Ca2+, Mn2+, monovalent cations; not inhibited by quinolinate [Rattus norvegicus]; nicotinate (weak inhibition) [Rattus norvegicus]; xanthurenate (weak inhibition) [Rattus norvegicus]; Zn2+ [Rattus norvegicus]
KM: 0.01 mM for 2-oxoadipate [Rattus norvegicus]; 0.013 mM for 2-oxoglutarate (cosubstrate hydroxykynurenine) [Rattus norvegicus]; 0.02 mM for 2-oxoglutarate (cosubstrate L-kynurenine) [Rattus norvegicus]; 4.3 mM for L-kynurenine [Rattus norvegicus]
Specific activity: 0.13 µmol/min/mg (hydroxykynurenine) [Rattus norvegicus]; 1.5 µmol/min/mg (L-kynurenine) [Rattus norvegicus]
Localisation: mitochondrial inner membrane [Rattus norvegicus]; mitochondrion [Rattus norvegicus]
Source tissue: liver [Rattus norvegicus]
Subunits: dimer (2 * 49500, SDS-PAGE) [Rattus norvegicus]
Molecular weight: 49500 Da (2 * 49500, SDS-PAGE) [Rattus norvegicus]
pH optimum: 6.5 [Rattus norvegicus]
Temperature optimum: 37 °C (assay at) [Rattus norvegicus]
Thermal stability: 50 °C (in 20% glycerol, 0.1 mM DTT, 2 mM pyridoxal phosphate, 25 mM imidazole-HCl buffer, pH 7, 30 min stable) [Rattus norvegicus]; 70 °C (20 min, inactivation) [Rattus norvegicus]
Storage: -20°C, in 10 mM phosphate buffer, pH 7, 50% glycerol, at least 2 months [Rattus norvegicus]
Names used: enzyme from mitochondria may be identical with EC 2.6.1.39 [Rattus norvegicus]

Buchli, R.; Alberati-Giani, D.; Malherbe, P.; Kohler, C.; Broger, C.; Cesura, A.M. Cloning and functional expression of a soluble form of kynurenine/alpha-aminoadipate aminotransferase from rat kidney (1995), J. Biol. Chem., 270, 29330-29335.
Organisms: Rattus norvegicus
Protein: Aadat (Q64602)
Substrates and products: L-3-hydroxykynurenine + 2-oxoglutarate -> xanthurenic acid + L-glutamate; L-kynurenine + 2-oxoadipate -> kynurenic acid + 2-aminoadipate + H2O (91% of activity with 2-oxoglutarate); L-kynurenine + 2-oxobutyrate -> kynurenic acid + 2-aminobutanoate + H2O (28% of activity with 2-oxoglutarate); L-kynurenine + 2-oxoglutarate -> kynurenic acid + L-glutamate + H2O (enzyme has both kynurenine aminotransferase and alpha-aminoadipate aminotransferase activity); L-kynurenine + 4-methyl-2-oxovalerate -> kynurenic acid + 2,4-dimethylvalerate + H2O (5.9% of activity with 2-oxoglutarate); L-kynurenine + phenylpyruvate -> 4-(2-aminophenyl)-2,4-dioxobutanoate + L-phenylalanine (43% of activity with 2-oxoglutarate); L-kynurenine + pyruvate -> kynurenic acid + L-alanine + H2O (3% of activity with 2-oxoglutarate)
KM: 0.045 mM for 2-oxoglutarate (pH 8.0, 37°C, recombinant enzyme, cosubstrate L-kyrunenine); 0.95 mM for L-kynurenine (pH 8.0, 37°C, recombinant enzyme); 1.36 mM for L-3-hydroxykynurenine (pH 8.0, 37°C, recombinant enzyme); 5.6 mM for L-glutamate (pH 8.0, 37°C, alpha-aminoadipate aminotransferase activity)
Specific activity: 1.56 µmol/min/mg
Localisation: soluble
Source tissue: kidney
Subunits: dimer (2 * 45000, SDS-PAGE)
Molecular weight: 45000 Da (2 * 45000, SDS-PAGE); 90000-100000 Da (gel filtration)
Cloning: transient expression in HEK-293 cells
Purification: ammonium sulfate, DEAE-Sepharose, phenyl-Sepharose, Mono Q, Mono P
Names used: KAT